Organism: Yersinia pestis bv. Antiqua (strain Nepal516)

Sub-pathway: S-methyl-5-thio-alpha-D-ribose 1-phosphate from S-methyl-5'-thioadenosine (hydrolase route)
Step 1 of 2: 5'-methylthioadenosine/S-adenosylhomocysteine nucleosidase, gene mtnN (YPN_0707), UniProt Q1CLU1, EC 3.2.2.9
  S-adenosyl-L-homocysteine + H2O = S-(5-deoxy-D-ribos-5-yl)-L-homocysteine + adenine [RHEA:17805]
  S-methyl-5'-thioadenosine + H2O = 5-(methylsulfanyl)-D-ribose + adenine [RHEA:13617]
  5'-deoxyadenosine + H2O => 5-deoxy-D-ribose + adenine [RHEA:29859]
  Evidence for the pathway: by sequence model

Pathway: L-methionine biosynthesis via salvage pathway (amino-acid biosynthesis) in Yersinia pestis bv. Antiqua (strain Nepal516).
